phosphatidylcholine biosynthesis I

Organism: Homo sapiens
Source: HumanCyc (Pathway Commons 12) PWY3O-450

Steps in order:

1. choline + ATP → phosphocholine + ADP + H+
Equation: ATP + choline -> ADP + H+ + phosphocholine
Takes place in: cytosol
Catalysed by: CK (CHKB) [mitochondrion] | CK (CHKA) (EC 2.7.1.32)
Leads to: step 2

2. phosphocholine + CTP + H+ → CDP-choline + diphosphate
Equation: CTP + H+ + phosphocholine -> diphosphate + CDP-choline
Takes place in: cytosol
Catalysed by: CCT B (PCYT1B) [cytoplasm] | CCT A (PCYT1A) [membrane] (EC 2.7.7.15)
Leads to: step 3

3. a 1,2-diacylglycerol + CDP-choline → a phosphatidylcholine + CMP + H+
Equation: CDP-choline + a 1,2-diacylglycerol -> H+ [cytosol] + a phosphatidylcholine [cytosol] + CMP [cytosol]
Catalysed by: hCPT1 (CHPT1) [membrane] | hCEPT1 [membrane] (EC 2.7.8.2)
Where:
  a 1,2-diacylglycerol = 1,2-diacyl-sn-glycerol

Genes (6): CEPT1, CHKA, CHKB, CHPT1, PCYT1A, PCYT1B